Smith2010 - Response of FOXO Transcription Factors to Post-Translational Modifications Made by Ageing-Related Signalling Pathways (BioModels BIOMD0000000705) (part 1 of 2)

Organism: Eukaryota
Publication: PMID 20567500, doi:doi:10.1371/journal.pone.0011092
Annotated as: NCIT:C17557, GO:0051726, GO:0008152, GO:0043687

Publication: Modelling the response of FOXO transcription factors to multiple post-translational modifications made by ageing-related signalling pathways. | Smith GR, Shanley DP | PloS one , 6/ 2010 , Volume 5 , Issue 6 , pages: e11092 , PubMed ID: 20567500 | Henry Wellcome Laboratory for Biogerontology, Institute for Ageing and Health, Newcastle University, Newcastle upon Tyne, UK. | FOXO transcription factors are an important, conserved family of regulators of cellular processes including metabolism, cell-cycle progression, apoptosis and stress resistance. They are required for the efficacy of several of the genetic interventions that modulate lifespan. FOXO activity is regulated by multiple post-translational modifications (PTMs) that affect its subcellular localization, half-life, DNA binding and transcriptional activity. Here, we show how a mathematical modelling approach can be used to simulate the effects, singly and in combination, of these PTMs. Our model is implemented using the Systems Biology Markup Language (SBML), generated by an ancillary program and simulated in a stochastic framework. The use of the ancillary program to generate the SBML is necessary because the possibility that many regulatory PTMs may be added, each independently of the others, means that a large number of chemically distinct forms of the FOXO molecule must be taken into account, and the program is used to generate them. Although the model does not yet include detailed representations of events upstream and downstream of FOXO, we show how it can qualitatively, and in some cases quantitatively, reproduce the known effects of certain treatments that induce various single and multiple PTMs, and allows for a complex spatiotemporal interplay of effects due to the activation of multiple PTM-inducing treatments. Thus, it provides an important framework to integrate current knowledge about the behaviour of FOXO. The approach should be generally applicable to other proteins experiencing multiple regulations.

Compartments: extracellular (size 8.3e-12) GO:0005576; cellsurface (size 6.4e-14) GO:0009986; cytoplasm (size 1.65e-11) GO:0005737; nucleus (size 5e-13) GO:0005634; dnabound (size 1e-13) GO:0003677

Species
- null [cytoplasm]: initial 0; fixed
- degr_Foxo1 [cytoplasm]: initial 0; fixed; UniProt Q9R1E0 Foxo1; NCIT:C25650
- cytoplasm_Foxo1_unpolyubiquitinated_unphosphorylated [cytoplasm]: symbol cytoplasm_Foxo1_Pa0_pUb0; initial 6.06061e+13; UniProt Q9R1E0 Foxo1
- nucleus_Foxo1_unpolyubiquitinated_unphosphorylated [nucleus]: symbol nucleus_Foxo1_Pa0_pUb0; initial 0; UniProt Q9R1E0 Foxo1
- dnabound_Foxo1_unpolyubiquitinated_unphosphorylated [dnabound]: symbol dnabound_Foxo1_Pa0_pUb0; initial 0; UniProt Q9R1E0 Foxo1
- cytoplasm_Foxo1_polyubiquitinated [cytoplasm]: symbol cytoplasm_Foxo1_Pa0_pUb1; initial 0; UniProt Q9R1E0 Foxo1; PR:000037077
- nucleus_Foxo1_polyubiquitinated [nucleus]: symbol nucleus_Foxo1_Pa0_pUb1; initial 0; UniProt Q9R1E0 Foxo1; PR:000037077
- dnabound_Foxo1_polyubiquitinated [dnabound]: symbol dnabound_Foxo1_Pa0_pUb1; initial 0; UniProt Q9R1E0 Foxo1; PR:000037077
- cytoplasm_Foxo1_phosphorylated [cytoplasm]: symbol cytoplasm_Foxo1_Pa1_pUb0; initial 0; UniProt Q9R1E0 Foxo1
- nucleus_Foxo1_phosphorylated [nucleus]: symbol nucleus_Foxo1_Pa1_pUb0; initial 0; UniProt Q9R1E0 Foxo1
- dnabound_Foxo1_phosphorylated [dnabound]: symbol dnabound_Foxo1_Pa1_pUb0; initial 0; UniProt Q9R1E0 Foxo1
- cytoplasm_Foxo1_polyubiquitinated_phosphorylated [cytoplasm]: symbol cytoplasm_Foxo1_Pa1_pUb1; initial 0; UniProt Q9R1E0 Foxo1; PR:000037077
- nucleus_Foxo1_polyubiquitinated_phosphorylated [nucleus]: symbol nucleus_Foxo1_Pa1_pUb1; initial 0; UniProt Q9R1E0 Foxo1; PR:000037077
- dnabound_Foxo1_polyubiquitinated_phosphorylated [dnabound]: symbol dnabound_Foxo1_Pa1_pUb1; initial 0; UniProt Q9R1E0 Foxo1; PR:000037077
- Foxo1_unphosphorylated_total [extracellular]: symbol Foxo1_Pa0_tot; initial 1.20482e+14; fixed; UniProt Q9R1E0 Foxo1
- Foxo1_phosphorylated_total [extracellular]: symbol Foxo1_Pa1_tot; initial 0; fixed; UniProt Q9R1E0 Foxo1
- Foxo1_unpolyubiquitinated_total [extracellular]: symbol Foxo1_pUb0_tot; initial 1.20482e+14; fixed; UniProt Q9R1E0 Foxo1
- Foxo1_polyubiquitinated_total [extracellular]: symbol Foxo1_pUb1_tot; initial 0; fixed; UniProt Q9R1E0 Foxo1; PR:000037077
- cytoplasm_Foxo1_total [extracellular]: symbol cytoplasm_Foxo1_tot; initial 1.20482e+14; fixed; UniProt Q9R1E0 Foxo1
- nucleus_Foxo1_total [extracellular]: symbol nucleus_Foxo1_tot; initial 0; fixed; UniProt Q9R1E0 Foxo1
- dnabound_Foxo1_total [extracellular]: symbol dnabound_Foxo1_tot; initial 0; fixed; UniProt Q9R1E0 Foxo1
- Foxo1_total [extracellular]: symbol Foxo1_all; initial 1.20482e+14; fixed; UniProt Q9R1E0 Foxo1
- nucleus_RNA_Inr [nucleus]: initial 0; CHEBI:33697
- cytoplasm_RNA_Inr [cytoplasm]: initial 0; CHEBI:33697
- cytoplasm_Inr [cytoplasm]: initial 0; NCIT:C17021; NCIT:C25447
- nucleus_RNA_Sod2 [nucleus]: initial 0; UniProt P09671 Sod2; CHEBI:33697
- cytoplasm_RNA_Sod2 [cytoplasm]: initial 0; UniProt P09671 Sod2; CHEBI:33697
- cytoplasm_Sod2 [cytoplasm]: initial 0; UniProt P09671 Sod2
- E2F1 [cytoplasm]: initial 6.06061e+12; UniProt Q61501 E2f1
- Akt [cytoplasm]: initial 1.51515e+15; UniProt P31750 Akt1
- SGK [cytoplasm]: initial 0; UniProt Q9WVC6 Sgk1
- CDK2 [cytoplasm]: initial 0; UniProt P97377 Cdk2
- AMPK [cytoplasm]: initial 0; UniProt Q91WG5 Prkag2
- IKK [cytoplasm]: symbol IKKb; initial 0; UniProt Q9R0T8 Ikbke
- JNK [cytoplasm]: initial 0; UniProt Q9ESN9 Mapk8ip3
- PP2A [cytoplasm]: initial 6.06061e+14; UniProt Q76MZ3 Ppp2r1a
- CBPP300 [cytoplasm]: initial 0; UniProt P97769 Cited1
- SIRT1 [cytoplasm]: initial 0; UniProt Q923E4 Sirt1
- E3 [cytoplasm]: initial 0; UniProt P62878 Rbx1
- USP7 [cytoplasm]: initial 6.06061e+13; UniProt Q6A4J8 Usp7
- SCF [cytoplasm]: initial 6.06061e+13; GO:0019005
- Proteasome [cytoplasm]: initial 0; GO:0000502
- Foxo1_total_rate [extracellular]: initial 1; fixed

Reactions
1. Synthesis: null [cytoplasm] => cytoplasm_Foxo1_unpolyubiquitinated_unphosphorylated [cytoplasm]
   modifier: E2F1 [cytoplasm] (raises the rate)
   rate = cytoplasm * Function_for_Synthesis(E2F1, cytoplasm, ksynth)
   NCIT:C61408
2. transport cytoplasm_Foxo1 to nucleus_Foxo1: cytoplasm_Foxo1_unpolyubiquitinated_unphosphorylated [cytoplasm] => nucleus_Foxo1_unpolyubiquitinated_unphosphorylated [nucleus]
   rate = Function_for_transport_cytoplasm_Foxo1_Pa0_pUb0_to_nucleus_Foxo1_Pa0_pUb0(cytoplasm, cytoplasm_Foxo1_Pa0_pUb0, ktr1_181818)
   GO:0051170
3. transport nucleus_Foxo1 to cytoplasm_Foxo1: nucleus_Foxo1_unpolyubiquitinated_unphosphorylated [nucleus] => cytoplasm_Foxo1_unpolyubiquitinated_unphosphorylated [cytoplasm]
   rate = Function_for_transport_nucleus_Foxo1_Pa0_pUb0_to_cytoplasm_Foxo1_Pa0_pUb0(ktr4_055, nucleus, nucleus_Foxo1_Pa0_pUb0)
   GO:0016310
4. transport nucleus_Foxo1 to dnabound_Foxo1_: nucleus_Foxo1_unpolyubiquitinated_unphosphorylated [nucleus] => dnabound_Foxo1_unpolyubiquitinated_unphosphorylated [dnabound]
   rate = Function_for_transport_nucleus_Foxo1_Pa0_pUb0_to_dnabound_Foxo1_Pa0_pUb0(ktr5_25, nucleus, nucleus_Foxo1_Pa0_pUb0)
   NCIT:C89777
5. transport dnabound_Foxo1 to nucleus_Foxo1: dnabound_Foxo1_unpolyubiquitinated_unphosphorylated [dnabound] => nucleus_Foxo1_unpolyubiquitinated_unphosphorylated [nucleus]
   rate = Function_for_transport_dnabound_Foxo1_Pa0_pUb0_to_nucleus_Foxo1_Pa0_pUb0(dnabound, dnabound_Foxo1_Pa0_pUb0, ktr3_125)
   NCIT:C89777
6. transport cytoplasm_Foxo1_polyubiquitinated to nucleus_Foxo1_polyubiquitinated: cytoplasm_Foxo1_polyubiquitinated [cytoplasm] => nucleus_Foxo1_polyubiquitinated [nucleus]
   rate = Function_for_transport_cytoplasm_Foxo1_Pa0_pUb1_to_nucleus_Foxo1_Pa0_pUb1(cytoplasm, cytoplasm_Foxo1_Pa0_pUb1, ktr1_181818)
   GO:0051170
7. transport nucleus_Foxo1_polyubiquitinated to cytoplasm_Foxo1_polyubiquitinated: nucleus_Foxo1_polyubiquitinated [nucleus] => cytoplasm_Foxo1_polyubiquitinated [cytoplasm]
   rate = Function_for_transport_nucleus_Foxo1_Pa0_pUb1_to_cytoplasm_Foxo1_Pa0_pUb1(ktr4_055, nucleus, nucleus_Foxo1_Pa0_pUb1)
   NCIT:C89777
8. transport nucleus_Foxo1_polyubiquitinated to dnabound_Foxo1_polyubiquitinated: nucleus_Foxo1_polyubiquitinated [nucleus] => dnabound_Foxo1_polyubiquitinated [dnabound]
   rate = Function_for_transport_nucleus_Foxo1_Pa0_pUb1_to_dnabound_Foxo1_Pa0_pUb1(ktr5_25, nucleus, nucleus_Foxo1_Pa0_pUb1)
   NCIT:C89777
9. transport dnabound_Foxo1_polyubiquitinated to nucleus_Foxo1_polyubiquitinated: dnabound_Foxo1_polyubiquitinated [dnabound] => nucleus_Foxo1_polyubiquitinated [nucleus]
   rate = Function_for_transport_dnabound_Foxo1_Pa0_pUb1_to_nucleus_Foxo1_Pa0_pUb1(dnabound, dnabound_Foxo1_Pa0_pUb1, ktr3_125)
   NCIT:C89777
10. transport cytoplasm_Foxo1_phosphorylated to nucleus_Foxo1_phosphorylated: cytoplasm_Foxo1_phosphorylated [cytoplasm] => nucleus_Foxo1_phosphorylated [nucleus]
   rate = Function_for_transport_cytoplasm_Foxo1_Pa1_pUb0_to_nucleus_Foxo1_Pa1_pUb0(cytoplasm, cytoplasm_Foxo1_Pa1_pUb0, ktr2_0181818)
   GO:0051170
11. transport nucleus_Foxo1_phosphorylated to cytoplasm_Foxo1_phosphorylated: nucleus_Foxo1_phosphorylated [nucleus] => cytoplasm_Foxo1_phosphorylated [cytoplasm]
   rate = Function_for_transport_nucleus_Foxo1_Pa1_pUb0_to_cytoplasm_Foxo1_Pa1_pUb0(ktr4_55, nucleus, nucleus_Foxo1_Pa1_pUb0)
   NCIT:C89777
12. transport nucleus_Foxo1_phosphorylated to dnabound_Foxo1_phosphorylated: nucleus_Foxo1_phosphorylated [nucleus] => dnabound_Foxo1_phosphorylated [dnabound]
   rate = Function_for_transport_nucleus_Foxo1_Pa1_pUb0_to_dnabound_Foxo1_Pa1_pUb0(ktr3_125, nucleus, nucleus_Foxo1_Pa1_pUb0)
   NCIT:C89777
13. transport dnabound_Foxo1_phosphorylated to nucleus_Foxo1_phosphorylated: dnabound_Foxo1_phosphorylated [dnabound] => nucleus_Foxo1_phosphorylated [nucleus]
   rate = Function_for_transport_dnabound_Foxo1_Pa1_pUb0_to_nucleus_Foxo1_Pa1_pUb0(dnabound, dnabound_Foxo1_Pa1_pUb0, ktr3_125)
   NCIT:C89777
14. transport cytoplasm_Foxo1_phosphorylated_polyubiquitinated to nucleus_Foxo1_phosphorylated_polyubiquitinated: cytoplasm_Foxo1_polyubiquitinated_phosphorylated [cytoplasm] => nucleus_Foxo1_polyubiquitinated_phosphorylated [nucleus]
   rate = Function_for_transport_cytoplasm_Foxo1_Pa1_pUb1_to_nucleus_Foxo1_Pa1_pUb1(cytoplasm, cytoplasm_Foxo1_Pa1_pUb1, ktr2_0181818)
   GO:0051170
15. transport nucleus_Foxo1_phosphorylated_polyubiquitinated to cytoplasm_Foxo1_phosphorylated_polyubiquitinated: nucleus_Foxo1_polyubiquitinated_phosphorylated [nucleus] => cytoplasm_Foxo1_polyubiquitinated_phosphorylated [cytoplasm]
   rate = Function_for_transport_nucleus_Foxo1_Pa1_pUb1_to_cytoplasm_Foxo1_Pa1_pUb1(ktr4_55, nucleus, nucleus_Foxo1_Pa1_pUb1)
   NCIT:C89777
16. transport nucleus_Foxo1_phosphorylated_polyubiquitinated to dnabound_Foxo1_phosphorylated_polyubiquitinated: nucleus_Foxo1_polyubiquitinated_phosphorylated [nucleus] => dnabound_Foxo1_polyubiquitinated_phosphorylated [dnabound]
   rate = Function_for_transport_nucleus_Foxo1_Pa1_pUb1_to_dnabound_Foxo1_Pa1_pUb1(ktr3_125, nucleus, nucleus_Foxo1_Pa1_pUb1)
   NCIT:C89777
17. transport dnabound_Foxo1_phosphorylated_polyubiquitinated to nucleus_Foxo1_phosphorylated_polyubiquitinated: dnabound_Foxo1_polyubiquitinated_phosphorylated [dnabound] => nucleus_Foxo1_polyubiquitinated_phosphorylated [nucleus]
   rate = Function_for_transport_dnabound_Foxo1_Pa1_pUb1_to_nucleus_Foxo1_Pa1_pUb1(dnabound, dnabound_Foxo1_Pa1_pUb1, ktr3_125)
   NCIT:C89777
18. phosphorylation of cytoplasm_Foxo1_not_polyubiquitinated Akt: cytoplasm_Foxo1_unpolyubiquitinated_unphosphorylated [cytoplasm] => cytoplasm_Foxo1_phosphorylated [cytoplasm]
   modifier: Akt [cytoplasm] (raises the rate)
   rate = cytoplasm * Function_for_conversion_of_cytoplasm_Foxo1_Pa0_pUb0_to_cytoplasm_Foxo1_Pa1_pUb0_by_Akt(Akt, cytoplasm, cytoplasm_Foxo1_Pa0_pUb0, kkin)
   GO:0016310
19. phosphorylation of nucleus_Foxo1_not_polyubiquitinated by Akt: nucleus_Foxo1_unpolyubiquitinated_unphosphorylated [nucleus] => nucleus_Foxo1_phosphorylated [nucleus]
   modifier: Akt [cytoplasm] (raises the rate)
   rate = Function_for_conversion_of_nucleus_Foxo1_Pa0_pUb0_to_nucleus_Foxo1_Pa1_pUb0_by_Akt(Akt, cytoplasm, kkin, nucleus, nucleus_Foxo1_Pa0_pUb0)
   GO:0016310
20. phosphorylation of dnabound_Foxo1_phosphorylated: dnabound_Foxo1_unpolyubiquitinated_unphosphorylated [dnabound] => dnabound_Foxo1_phosphorylated [dnabound]
   modifier: Akt [cytoplasm] (raises the rate)
   rate = Function_for_conversion_of_dnabound_Foxo1_Pa0_pUb0_to_dnabound_Foxo1_Pa1_pUb0_by_Akt(Akt, cytoplasm, dnabound, dnabound_Foxo1_Pa0_pUb0, kkin)
   GO:0016310
21. phosphorylation of cytoplasm_Foxo1_polyubiquitinated: cytoplasm_Foxo1_polyubiquitinated [cytoplasm] => cytoplasm_Foxo1_polyubiquitinated_phosphorylated [cytoplasm]
   modifier: Akt [cytoplasm] (raises the rate)
   rate = cytoplasm * Function_for_conversion_of_cytoplasm_Foxo1_Pa0_pUb1_to_cytoplasm_Foxo1_Pa1_pUb1_by_Akt(Akt, cytoplasm, cytoplasm_Foxo1_Pa0_pUb1, kkin)
   GO:0016310
22. phosphorylation of nucleus_Foxo1_polyubiquitinated: nucleus_Foxo1_polyubiquitinated [nucleus] => nucleus_Foxo1_polyubiquitinated_phosphorylated [nucleus]
   modifier: Akt [cytoplasm] (raises the rate)
   rate = Function_for_conversion_of_nucleus_Foxo1_Pa0_pUb1_to_nucleus_Foxo1_Pa1_pUb1_by_Akt(Akt, cytoplasm, kkin, nucleus, nucleus_Foxo1_Pa0_pUb1)
   GO:0016310
23. phosphorylation of dnabound_Foxo1_polyubiquitinated: dnabound_Foxo1_polyubiquitinated [dnabound] => dnabound_Foxo1_polyubiquitinated_phosphorylated [dnabound]
   modifier: Akt [cytoplasm] (raises the rate)
   rate = Function_for_conversion_of_dnabound_Foxo1_Pa0_pUb1_to_dnabound_Foxo1_Pa1_pUb1_by_Akt(Akt, cytoplasm, dnabound, dnabound_Foxo1_Pa0_pUb1, kkin)
   GO:0016310
24. phosphorylation of cytoplasm_Foxo1 to cytoplasm_Foxo1_phosphorylated by SGK: cytoplasm_Foxo1_unpolyubiquitinated_unphosphorylated [cytoplasm] => cytoplasm_Foxo1_phosphorylated [cytoplasm]
   modifier: SGK [cytoplasm] (raises the rate)
   rate = cytoplasm * Function_for_conversion_of_cytoplasm_Foxo1_Pa0_pUb0_to_cytoplasm_Foxo1_Pa1_pUb0_by_SGK(SGK, cytoplasm, cytoplasm_Foxo1_Pa0_pUb0, kkin)
   GO:0016310
25. phosphorylation of nucleus_Foxo1 to nucleus_Foxo1_phosphorylated by SGK: nucleus_Foxo1_unpolyubiquitinated_unphosphorylated [nucleus] => nucleus_Foxo1_phosphorylated [nucleus]
   modifier: SGK [cytoplasm] (raises the rate)
   rate = Function_for_conversion_of_nucleus_Foxo1_Pa0_pUb0_to_nucleus_Foxo1_Pa1_pUb0_by_SGK(SGK, cytoplasm, kkin, nucleus, nucleus_Foxo1_Pa0_pUb0)
   GO:0016310
26. phosphorylation of dnabound_Foxo1 to dnabound_Foxo1_phosphorylated by SGK: dnabound_Foxo1_unpolyubiquitinated_unphosphorylated [dnabound] => dnabound_Foxo1_phosphorylated [dnabound]
   modifier: SGK [cytoplasm] (raises the rate)
   rate = Function_for_conversion_of_dnabound_Foxo1_Pa0_pUb0_to_dnabound_Foxo1_Pa1_pUb0_by_SGK(SGK, cytoplasm, dnabound, dnabound_Foxo1_Pa0_pUb0, kkin)
   GO:0016310
27. phosphorylation of cytoplasm_Foxo1_polyubiquitinated to cytoplasm_Foxo1_phosphorylated_polyubiquitinated by SGK: cytoplasm_Foxo1_polyubiquitinated [cytoplasm] => cytoplasm_Foxo1_polyubiquitinated_phosphorylated [cytoplasm]
   modifier: SGK [cytoplasm] (raises the rate)
   rate = cytoplasm * Function_for_conversion_of_cytoplasm_Foxo1_Pa0_pUb1_to_cytoplasm_Foxo1_Pa1_pUb1_by_SGK(SGK, cytoplasm, cytoplasm_Foxo1_Pa0_pUb1, kkin)
   GO:0016310
28. phosphorylation of nucleus_Foxo1_polyubiquitinated to nucleus_Foxo1_phosphorylated_polyubiquitinatedby SGK: nucleus_Foxo1_polyubiquitinated [nucleus] => nucleus_Foxo1_polyubiquitinated_phosphorylated [nucleus]
   modifier: SGK [cytoplasm] (raises the rate)
   rate = Function_for_conversion_of_nucleus_Foxo1_Pa0_pUb1_to_nucleus_Foxo1_Pa1_pUb1_by_SGK(SGK, cytoplasm, kkin, nucleus, nucleus_Foxo1_Pa0_pUb1)
   GO:0016310
29. phosphorylation of dnabound_Foxo1_polyubiquitinated to dnabound_Foxo1_phosphorylated_polyubiquitinated by SGK: dnabound_Foxo1_polyubiquitinated [dnabound] => dnabound_Foxo1_polyubiquitinated_phosphorylated [dnabound]
   modifier: SGK [cytoplasm] (raises the rate)
   rate = Function_for_conversion_of_dnabound_Foxo1_Pa0_pUb1_to_dnabound_Foxo1_Pa1_pUb1_by_SGK(SGK, cytoplasm, dnabound, dnabound_Foxo1_Pa0_pUb1, kkin)
   GO:0016310
30. dephosphorylation of cytoplasm_Foxo1_phosphorylated: cytoplasm_Foxo1_phosphorylated [cytoplasm] => cytoplasm_Foxo1_unpolyubiquitinated_unphosphorylated [cytoplasm]
   modifier: PP2A [cytoplasm] (raises the rate)
   rate = cytoplasm * Function_for_conversion_of_cytoplasm_Foxo1_Pa1_pUb0_to_cytoplasm_Foxo1_Pa0_pUb0_by_PP2A(PP2A, cytoplasm, cytoplasm_Foxo1_Pa1_pUb0, kdephos)
   GO:0016311
31. dephosphorylation of nucleus_Foxo1_phosphorylated: nucleus_Foxo1_phosphorylated [nucleus] => nucleus_Foxo1_unpolyubiquitinated_unphosphorylated [nucleus]
   modifier: PP2A [cytoplasm] (raises the rate)
   rate = Function_for_conversion_of_nucleus_Foxo1_Pa1_pUb0_to_nucleus_Foxo1_Pa0_pUb0_by_PP2A(PP2A, cytoplasm, kdephos, nucleus, nucleus_Foxo1_Pa1_pUb0)
   GO:0016311
32. dephosphorylation of dnabound_Foxo1_phosphorylated: dnabound_Foxo1_phosphorylated [dnabound] => dnabound_Foxo1_unpolyubiquitinated_unphosphorylated [dnabound]
   modifier: PP2A [cytoplasm] (raises the rate)
   rate = Function_for_conversion_of_dnabound_Foxo1_Pa1_pUb0_to_dnabound_Foxo1_Pa0_pUb0_by_PP2A(PP2A, cytoplasm, dnabound, dnabound_Foxo1_Pa1_pUb0, kdephos)
   GO:0016311
33. dephosphorylation of cytoplasm_Foxo1_phosphorylated_polyubiquitinated: cytoplasm_Foxo1_polyubiquitinated_phosphorylated [cytoplasm] => cytoplasm_Foxo1_polyubiquitinated [cytoplasm]
   modifier: PP2A [cytoplasm] (raises the rate)
   rate = cytoplasm * Function_for_conversion_of_cytoplasm_Foxo1_Pa1_pUb1_to_cytoplasm_Foxo1_Pa0_pUb1_by_PP2A(PP2A, cytoplasm, cytoplasm_Foxo1_Pa1_pUb1, kdephos)
   GO:0016311
34. dephosphorylation of nucleus_Foxo1_phosphorylated_polyubiquitinated: nucleus_Foxo1_polyubiquitinated_phosphorylated [nucleus] => nucleus_Foxo1_polyubiquitinated [nucleus]
   modifier: PP2A [cytoplasm] (raises the rate)
   rate = Function_for_conversion_of_nucleus_Foxo1_Pa1_pUb1_to_nucleus_Foxo1_Pa0_pUb1_by_PP2A(PP2A, cytoplasm, kdephos, nucleus, nucleus_Foxo1_Pa1_pUb1)
   GO:0016311
35. dephosphorylation of dnabound_Foxo1_phosphorylated_polyubiquitinated: dnabound_Foxo1_polyubiquitinated_phosphorylated [dnabound] => dnabound_Foxo1_polyubiquitinated [dnabound]
   modifier: PP2A [cytoplasm] (raises the rate)
   rate = Function_for_conversion_of_dnabound_Foxo1_Pa1_pUb1_to_dnabound_Foxo1_Pa0_pUb1_by_PP2A(PP2A, cytoplasm, dnabound, dnabound_Foxo1_Pa1_pUb1, kdephos)
   GO:0016311
36. polyubiquination of cytoplasm_Foxo1: cytoplasm_Foxo1_unpolyubiquitinated_unphosphorylated [cytoplasm] => cytoplasm_Foxo1_polyubiquitinated [cytoplasm]
   modifier: SCF [cytoplasm] (raises the rate)
   rate = cytoplasm * Function_for_conversion_of_cytoplasm_Foxo1_Pa0_pUb0_to_cytoplasm_Foxo1_Pa0_pUb1_by_SCF(SCF, cytoplasm, cytoplasm_Foxo1_Pa0_pUb0, kub1)
   GO:0000209
37. polyubiquination of nucleus_Foxo1: nucleus_Foxo1_unpolyubiquitinated_unphosphorylated [nucleus] => nucleus_Foxo1_polyubiquitinated [nucleus]
   modifier: SCF [cytoplasm] (raises the rate)
   rate = Function_for_conversion_of_nucleus_Foxo1_Pa0_pUb0_to_nucleus_Foxo1_Pa0_pUb1_by_SCF(SCF, cytoplasm, kub1, nucleus, nucleus_Foxo1_Pa0_pUb0)
   GO:0000209
38. polyubiquination of dnabound_Foxo1: dnabound_Foxo1_unpolyubiquitinated_unphosphorylated [dnabound] => dnabound_Foxo1_polyubiquitinated [dnabound]
   modifier: SCF [cytoplasm] (raises the rate)
   rate = Function_for_conversion_of_dnabound_Foxo1_Pa0_pUb0_to_dnabound_Foxo1_Pa0_pUb1_by_SCF(SCF, cytoplasm, dnabound, dnabound_Foxo1_Pa0_pUb0, kub1)
   GO:0000209
39. polyubiquination of cytoplasm_Foxo1_phosphorylated: cytoplasm_Foxo1_phosphorylated [cytoplasm] => cytoplasm_Foxo1_polyubiquitinated_phosphorylated [cytoplasm]
   modifier: SCF [cytoplasm] (raises the rate)
   rate = cytoplasm * Function_for_conversion_of_cytoplasm_Foxo1_Pa1_pUb0_to_cytoplasm_Foxo1_Pa1_pUb1_by_SCF(SCF, cytoplasm, cytoplasm_Foxo1_Pa1_pUb0, kub2)
   GO:0000209
40. polyubiquination of nucleus_Foxo1_phosphorylated: nucleus_Foxo1_phosphorylated [nucleus] => nucleus_Foxo1_polyubiquitinated_phosphorylated [nucleus]
   modifier: SCF [cytoplasm] (raises the rate)
   rate = Function_for_conversion_of_nucleus_Foxo1_Pa1_pUb0_to_nucleus_Foxo1_Pa1_pUb1_by_SCF(SCF, cytoplasm, kub2, nucleus, nucleus_Foxo1_Pa1_pUb0)
   GO:0000209